Pathway figure: Pathways for acetate consumption and energy conservation across the class Methanosarcinia
Paper: Genus-specific remodeling of carbon and energy metabolism facilitates acetoclastic methanogenesis in Methanosarcina spp. and Methanothrix spp. Blake E. Downing, et al. J Bacteriol. 2026 Feb;208(2). PMC12918732, F1

Caption: Pathways for acetate consumption and energy conservation across the class Methanosarcinia. (A) Pathways of carbon (solid arrows) and electron (dashed arrow) flow during acetoclastic methanogenesis. Acetate is first activated in an ATP-dependent manner to acetyl-CoA, which is dismutated into its methyl and carbonyl groups. The methyl group enters the methanogenesis pathway via the C1-carrier tetrahydromethanopterin (H4MPT) (or a derivative in select methanogens, tetrahydrosarcinopterin [H4SPT]) and is subsequently transferred to another C1-carrier, coenzyme M (CoM). The carbonyl group is oxidized to carbon dioxide and reducing equivalents derived from this process (e−) pass through the electron transport chain. The electron transport chain provides the electrons necessary for the reduction of the methyl group to methane, while simultaneously generating the ATP necessary for substrate activation (solid teal arrow). For simplicity, the carbon and electron flow steps do not show cofactors and/or electron carriers. Empty boxes labeled “Acetate Activation” and “Electron Transport Chain Complexes” note where proteins catalyzing these functions differ between methanogens. (B) Schematics of acetate activation in different acetoclastic methanogens. In Methanosarcina spp., acetate is activated in an ATP-dependent manner to acetyl-phosphate (acetyl-P) by Ack, which is then converted to acetyl-CoA through the activity of a second enzyme, Pta. The single ATP spent during activation is regenerated likely through the activity of ATP synthase or other ADP-dependent enzymes. In Methnothrix spp., acetate is activated directly to acetyl-CoA in a single, ATP-dependent step catalyzed by Acs coupled to the production of AMP and PPi. AMP is then regenerated to ADP through the hydrolysis of a second equivalent of ATP. A soluble pyrophosphatase (PPase) hydrolyzes PPi to prevent accumulation of this byproduct and pull the reaction forward. (C) Schematics of the electron transport chain complexes involved in energy conservation during acetoclastic methanogenesis. In Methanosarcina spp., reduced ferredoxin generated by acetoclastic methanogenesis (Fdred) is re-oxidized via either the proton-translocating Ech complex coupled to hydrogen gas (H2) production, or the sodium-translocating Rnf complex coupled to methanophenazine (MP) reduction (MPH2). In Methanothrix, re-oxidation of Fdred coupled to MP reduction is thought to be catalyzed by a proton-translocating F420:methanophenazine oxidoreductase homolog that lacks the coenzyme-F420 active site-containing subunit (Fpo′). (D) Presence/absence of acetate activation and electron transport modules in four representative methanogen species across the Methanosarcinia. Categories “Acetate Activation” and “Electron Transport Complexes” refer to the proteins shown in panels B and C, respectively. For each species, the presence or absence of the protein(s) is indicated by a color-filled or empty box, respectively: Ack+Pta (acetate kinase + phosphotransacetylase), green; Acs (acetyl-CoA synthetase [AMP-forming]), yellow; Fpo′ (F420:methanophenazine oxidoreductase lacking FpoF subunit), light blue; FpoF (coenzyme F420 active site-containing subunit of F420:methanophenazine oxidoreductase), dark blue; Rnf (Rhodobacter nitrogen fixation complex), red; Ech (energy-converting hydrogenase), purple
